Organism: Homo sapiens

Regulation collected from pathway and interaction resources:
ILF2 (Interleukin enhancer-binding factor 2) induces transcription of [this gene product] [TRRUST; PMID 17942973]
ILF3 (Interleukin enhancer-binding factor 3) induces transcription of [this gene product] [TRRUST; PMID 17942973]

Intercellular roles and location: intracellular

Target: ACRV1
Identifier: P26436
Protein name: Acrosomal protein SP-10